CCR2: pathway-derived functional interactions
Reactome functional interaction network. Organism: Homo sapiens.

CCR2 is acted on by [expression control] CEBPA, POU2F1.
CCR2 is functionally linked, without direction, to [same complex, shared input] CCL13, CCL16, DEFB103A, DEFB4A, GNAI1, GNAI2, GNAI3, GNAT3, GNB1, GNG2.
CCR2 is inhibited by (-) [inhibition] GPSM1, GPSM3.